MNXR171106: reaction in the MetaNetX namespace

Reaction: 4 oxidized [2Fe-2S]-[ferredoxin] (MNXM1089881) + 3,4-dihydroxy-5-(all-trans-hexaprenyl)benzoate (MNXM2783) + NH4(+) (MNXM729302) + H2O (WATER) = 4 reduced [2Fe-2S]-[ferredoxin] (MNXM1089882) + 4-amino-5-hydroxy-3-(all-trans-hexaprenyl)benzoate (MNXM147779) + O2 (MNXM735438)
Not balanced or not checked.

The same reaction in each source database:
- Rhea 58396: 4-amino-5-hydroxy-3-(all-trans-hexaprenyl)benzoate + 4 reduced [2Fe-2S]-[ferredoxin] + O2 + 5 H(+) = 3,4-dihydroxy-5-(all-trans-hexaprenyl)benzoate + 4 oxidized [2Fe-2S]-[ferredoxin] + NH4(+) + H2O
